EC 3.4.21.109: matriptase (BRENDA) (part 4 of 8)
Reaction: cleaves various synthetic substrates with Arg or Lys at the P1 position and prefers small side-chain amino acids, such as Ala and Gly, at the P2 position

Steinmetzer, T.; Doennecke, D.; Korsonewski, M.; Neuwirth, C.; Steinmetzer, P.; Schulze, A.; Saupe, S.M.; Schweinitz, A. Modification of the N-terminal sulfonyl residue in 3-amidinophenylalanine-based matriptase inhibitors (2009), Bioorg. Med. Chem. Lett., 19, 67-73.
Organisms: Homo sapiens
Protein: ST14 (Q9Y5Y6)
Natural substrates and products: insulin-like growth factor binding protein related protein-1 -> ? (IGFBP-rP1); pro-hepatocyte growth factor/scatter factor + H2O -> ? (pro-HGF/SF); pro-uPA + H2O -> ?; protease-activated receptor-2 -> ? (PAR2)
Inhibitors (-): 3-[(2S)-2-([[3-(4-aminobutyl)phenyl]sulfonyl]amino)-3-[4-(2-aminoethyl)piperidin-1-yl]-3-oxopropyl]benzenecarboximidamide; 3-[(2S)-3-[4-(2-aminoethyl)piperidin-1-yl]-2-([[3-(1H-indol-5-yl)phenyl]sulfonyl]amino)-3-oxopropyl]benzenecarboximidamide; 3-[(2S)-3-[4-(2-aminoethyl)piperidin-1-yl]-2-([[3-(2-methylpyrimidin-4-yl)phenyl]sulfonyl]amino)-3-oxopropyl]benzenecarboximidamide; 3-[(2S)-3-[4-(2-aminoethyl)piperidin-1-yl]-2-([[3-(6-amino-2,3,4,5-tetrahydropyridin-3-yl)phenyl]sulfonyl]amino)-3-oxopropyl]benzenecarboximidamide; 3-[(2S)-3-[4-(2-aminoethyl)piperidin-1-yl]-2-([[3-(6-aminopyridin-3-yl)phenyl]sulfonyl]amino)-3-oxopropyl]benzenecarboximidamide; 3-[(2S)-3-[4-(2-aminoethyl)piperidin-1-yl]-2-([[4'-(1-methylethoxy)biphenyl-3-yl]sulfonyl]amino)-3-oxopropyl]benzenecarboximidamide; 3-[(2S)-3-[4-(2-aminoethyl)piperidin-1-yl]-2-[(biphenyl-3-ylsulfonyl)amino]-3-oxopropyl]benzenecarboximidamide; 3-[(2S)-3-[4-(2-aminoethyl)piperidin-1-yl]-2-[([3-[(3-aminopropyl)amino]phenyl]sulfonyl)amino]-3-oxopropyl]benzenecarboximidamide; 3-[(2S)-3-[4-(2-aminoethyl)piperidin-1-yl]-2-[[(2'-chlorobiphenyl-3-yl)sulfonyl]amino]-3-oxopropyl]benzenecarboximidamide; 3-[(2S)-3-[4-(2-aminoethyl)piperidin-1-yl]-2-[[(3',4'-dimethoxybiphenyl-3-yl)sulfonyl]amino]-3-oxopropyl]benzenecarboximidamide; 3-[(2S)-3-[4-(2-aminoethyl)piperidin-1-yl]-2-[[(3'-chlorobiphenyl-3-yl)sulfonyl]amino]-3-oxopropyl]benzenecarboximidamide; 3-[(2S)-3-[4-(2-aminoethyl)piperidin-1-yl]-2-[[(4'-chlorobiphenyl-3-yl)sulfonyl]amino]-3-oxopropyl]benzenecarboximidamide; 3-[(2S)-3-[4-(2-aminoethyl)piperidin-1-yl]-2-[[(4'-ethoxybiphenyl-3-yl)sulfonyl]amino]-3-oxopropyl]benzenecarboximidamide; 3-[(2S)-3-[4-(2-aminoethyl)piperidin-1-yl]-2-[[(4'-ethylbiphenyl-3-yl)sulfonyl]amino]-3-oxopropyl]benzenecarboximidamide; 3-[(2S)-3-[4-(2-aminoethyl)piperidin-1-yl]-2-[[(4'-methoxybiphenyl-3-yl)sulfonyl]amino]-3-oxopropyl]benzenecarboximidamide; 3-[(2S)-3-[4-(2-aminoethyl)piperidin-1-yl]-3-oxo-2-[[(3-pyridin-3-ylphenyl)sulfonyl]amino]propyl]benzenecarboximidamide; 3-[(2S)-3-[4-(2-aminoethyl)piperidin-1-yl]-3-oxo-2-[[(3-pyridin-4-ylphenyl)sulfonyl]amino]propyl]benzenecarboximidamide; ethyl (3-[[(1S)-2-[4-(2-aminoethyl)piperidin-1-yl]-1-(3-carbamimidoylbenzyl)-2-oxoethyl]sulfamoyl]phenyl)carbamate; N-(3-[[(1S)-1-[[4-(2-aminoethyl)piperidin-1-yl]carbonyl]-3-phenylpropyl]sulfamoyl]phenyl)-beta-alaninamide; N-(3-[[(1S)-1-[[4-(2-aminoethyl)piperidin-1-yl]carbonyl]-4-phenylbutyl]sulfamoyl]phenyl)-beta-alaninamide; N-(3-[[(1S)-2-[4-(2-aminoethyl)piperidin-1-yl]-1-(3-carbamimidoylbenzyl)-2-oxoethyl]sulfamoyl]phenyl)-3-hydroxypropanamide; N-(3-[[(1S)-2-[4-(2-aminoethyl)piperidin-1-yl]-1-(3-carbamimidoylbenzyl)-2-oxoethyl]sulfamoyl]phenyl)-beta-alaninamide; N-(3-[[(1S)-2-[4-(2-aminoethyl)piperidin-1-yl]-1-(3-carbamimidoylbenzyl)-2-oxoethyl]sulfamoyl]phenyl)azetidine-3-carboxamide; N-(3-[[(1S)-2-[4-(2-aminoethyl)piperidin-1-yl]-1-(3-carbamimidoylbenzyl)-2-oxoethyl]sulfamoyl]phenyl)propanamide; N-[(1S)-2-[4-(2-aminoethyl)piperidin-1-yl]-1-[3-(aminomethyl)benzyl]-2-oxoethyl]-4'-methoxybiphenyl-3-sulfonamide; N-[3-([(1S)-2-[4-(2-aminoethyl)piperidin-1-yl]-1-benzyl-2-oxoethyl]sulfamoyl)phenyl]-beta-alaninamide; N-[3-([(1S)-2-[4-(2-aminoethyl)piperidin-1-yl]-1-[3-(aminomethyl)benzyl]-2-oxoethyl]sulfamoyl)phenyl]-beta-alaninamide; N-[3-([(1S)-2-[4-(2-aminoethyl)piperidin-1-yl]-1-[4-(aminomethyl)benzyl]-2-oxoethyl]sulfamoyl)phenyl]-beta-alaninamide
Ki: 0.00000008 mM for 3-[(2S)-3-[4-(2-aminoethyl)piperidin-1-yl]-2-([[3-(6-amino-2,3,4,5-tetrahydropyridin-3-yl)phenyl]sulfonyl]amino)-3-oxopropyl]benzenecarboximidamide; 0.000001 mM for 3-[(2S)-2-([[3-(4-aminobutyl)phenyl]sulfonyl]amino)-3-[4-(2-aminoethyl)piperidin-1-yl]-3-oxopropyl]benzenecarboximidamide; 0.0000016 mM for 3-[(2S)-3-[4-(2-aminoethyl)piperidin-1-yl]-2-([[3-(6-aminopyridin-3-yl)phenyl]sulfonyl]amino)-3-oxopropyl]benzenecarboximidamide; 0.0000025 mM for 3-[(2S)-3-[4-(2-aminoethyl)piperidin-1-yl]-2-[[(4'-ethylbiphenyl-3-yl)sulfonyl]amino]-3-oxopropyl]benzenecarboximidamide; 0.000003 mM for N-(3-[[(1S)-2-[4-(2-aminoethyl)piperidin-1-yl]-1-(3-carbamimidoylbenzyl)-2-oxoethyl]sulfamoyl]phenyl)azetidine-3-carboxamide; 0.0000038 mM for N-(3-[[(1S)-2-[4-(2-aminoethyl)piperidin-1-yl]-1-(3-carbamimidoylbenzyl)-2-oxoethyl]sulfamoyl]phenyl)-beta-alaninamide; 0.0000054 mM for 3-[(2S)-3-[4-(2-aminoethyl)piperidin-1-yl]-2-[[(3',4'-dimethoxybiphenyl-3-yl)sulfonyl]amino]-3-oxopropyl]benzenecarboximidamide; 0.000006 mM for 3-[(2S)-3-[4-(2-aminoethyl)piperidin-1-yl]-2-[[(4'-ethoxybiphenyl-3-yl)sulfonyl]amino]-3-oxopropyl]benzenecarboximidamide; 0.0000067 mM for 3-[(2S)-3-[4-(2-aminoethyl)piperidin-1-yl]-2-[([3-[(3-aminopropyl)amino]phenyl]sulfonyl)amino]-3-oxopropyl]benzenecarboximidamide; 0.000007 mM for 3-[(2S)-3-[4-(2-aminoethyl)piperidin-1-yl]-2-[[(4'-methoxybiphenyl-3-yl)sulfonyl]amino]-3-oxopropyl]benzenecarboximidamide; 0.000012 mM for 3-[(2S)-3-[4-(2-aminoethyl)piperidin-1-yl]-2-([[4'-(1-methylethoxy)biphenyl-3-yl]sulfonyl]amino)-3-oxopropyl]benzenecarboximidamide; 0.000013 mM for 3-[(2S)-3-[4-(2-aminoethyl)piperidin-1-yl]-2-([[3-(1H-indol-5-yl)phenyl]sulfonyl]amino)-3-oxopropyl]benzenecarboximidamide; 0.000026 mM for 3-[(2S)-3-[4-(2-aminoethyl)piperidin-1-yl]-2-[[(4'-chlorobiphenyl-3-yl)sulfonyl]amino]-3-oxopropyl]benzenecarboximidamide; 0.000028 mM for 3-[(2S)-3-[4-(2-aminoethyl)piperidin-1-yl]-2-([[3-(2-methylpyrimidin-4-yl)phenyl]sulfonyl]amino)-3-oxopropyl]benzenecarboximidamide; 0.000029 mM for 3-[(2S)-3-[4-(2-aminoethyl)piperidin-1-yl]-2-[[(2'-chlorobiphenyl-3-yl)sulfonyl]amino]-3-oxopropyl]benzenecarboximidamide; 0.000041 mM for ethyl (3-[[(1S)-2-[4-(2-aminoethyl)piperidin-1-yl]-1-(3-carbamimidoylbenzyl)-2-oxoethyl]sulfamoyl]phenyl)carbamate; 0.000047 mM for 3-[(2S)-3-[4-(2-aminoethyl)piperidin-1-yl]-3-oxo-2-[[(3-pyridin-3-ylphenyl)sulfonyl]amino]propyl]benzenecarboximidamide; 0.000056 mM for N-[3-([(1S)-2-[4-(2-aminoethyl)piperidin-1-yl]-1-[3-(aminomethyl)benzyl]-2-oxoethyl]sulfamoyl)phenyl]-beta-alaninamide; 0.00006 mM for 3-[(2S)-3-[4-(2-aminoethyl)piperidin-1-yl]-3-oxo-2-[[(3-pyridin-4-ylphenyl)sulfonyl]amino]propyl]benzenecarboximidamide; 0.000091 mM for 3-[(2S)-3-[4-(2-aminoethyl)piperidin-1-yl]-2-[[(3'-chlorobiphenyl-3-yl)sulfonyl]amino]-3-oxopropyl]benzenecarboximidamide; 0.00011 mM for 3-[(2S)-3-[4-(2-aminoethyl)piperidin-1-yl]-2-[(biphenyl-3-ylsulfonyl)amino]-3-oxopropyl]benzenecarboximidamide; 0.00012 mM for N-(3-[[(1S)-2-[4-(2-aminoethyl)piperidin-1-yl]-1-(3-carbamimidoylbenzyl)-2-oxoethyl]sulfamoyl]phenyl)-3-hydroxypropanamide; 0.000145 mM for N-[(1S)-2-[4-(2-aminoethyl)piperidin-1-yl]-1-[3-(aminomethyl)benzyl]-2-oxoethyl]-4'-methoxybiphenyl-3-sulfonamide; 0.00018 mM for N-(3-[[(1S)-2-[4-(2-aminoethyl)piperidin-1-yl]-1-(3-carbamimidoylbenzyl)-2-oxoethyl]sulfamoyl]phenyl)propanamide; 0.0028 mM for N-[3-([(1S)-2-[4-(2-aminoethyl)piperidin-1-yl]-1-[4-(aminomethyl)benzyl]-2-oxoethyl]sulfamoyl)phenyl]-beta-alaninamide; 0.01 mM for N-[3-([(1S)-2-[4-(2-aminoethyl)piperidin-1-yl]-1-benzyl-2-oxoethyl]sulfamoyl)phenyl]-beta-alaninamide; 1 mM for N-(3-[[(1S)-1-[[4-(2-aminoethyl)piperidin-1-yl]carbonyl]-3-phenylpropyl]sulfamoyl]phenyl)-beta-alaninamide (larger than 1); 1 mM for N-(3-[[(1S)-1-[[4-(2-aminoethyl)piperidin-1-yl]carbonyl]-4-phenylbutyl]sulfamoyl]phenyl)-beta-alaninamide (larger than 1)
Source tissue: epithelial cell
Application: medicine (matriptase may be considered to be a potential target for the development of anti-cancer drugs)
Names used: matriptase; MT-SP1; ST14; TADG-15; type II transmembrane protease

Kojima, K.; Tsuzuki, S.; Fushiki, T.; Inouye, K. The activity of a type II transmembrane serine protease, matriptase, is dependent solely on the catalytic domain (2009), Biosci. Biotechnol. Biochem., 73, 454-456.
Organisms: Rattus norvegicus
Natural substrates and products: pro-hepatocyte growth factor + H2O -> ?; prostasin + H2O -> ?; single-chain urokinase-type plasminogen activator + H2O -> ? (sc-uPA)
Substrates and products: t-butyloxycarbonyl-L-Gln-L-Ala-L-Arg-4-methyl-coumaryl-7-amide + H2O -> t-butyloxycarbonyl-L-Gln-L-Ala-L-Arg + 7-amino-4-methylcoumarin (activity assay)
KM: 0.00352 mM for single-chain urokinase-type plasminogen activator (extracellular domains, Tyr81 - Val855, after treatment with enteropeptidase); 0.00599 mM for single-chain urokinase-type plasminogen activator (catalytic domain, Asp603 - Val855, after treatment with enteropeptidase); 0.582 mM for t-butyloxycarbonyl-L-Gln-L-Ala-L-Arg-4-methyl-coumaryl-7-amide (catalytic domain, Asp603 - Val855, after treatment with enteropeptidase); 0.59 mM for t-butyloxycarbonyl-L-Gln-L-Ala-L-Arg-4-methyl-coumaryl-7-amide (extracellular domains, Tyr81 - Val855, after treatment with enteropeptidase)
kcat: 0.57 s-1 for single-chain urokinase-type plasminogen activator (catalytic domain, Asp603 - Val855, after treatment with enteropeptidase); 0.71 s-1 for single-chain urokinase-type plasminogen activator (extracellular domains, Tyr81 - Val855, after treatment with enteropeptidase); 13.1 s-1 for t-butyloxycarbonyl-L-Gln-L-Ala-L-Arg-4-methyl-coumaryl-7-amide (extracellular domains, Tyr81 - Val855, after treatment with enteropeptidase); 13.7 s-1 for t-butyloxycarbonyl-L-Gln-L-Ala-L-Arg-4-methyl-coumaryl-7-amide (catalytic domain, Asp603 - Val855, after treatment with enteropeptidase)
Localisation: membrane
Source tissue: enterocyte; epithelial cell
Molecular weight: 28000 Da (catalytic domain, Asp603 - Val855, after treatment with enteropeptidase, determined by SDS-PAGE and Western blot analysis); 28000 Da (extracellular domains, Tyr81 - Val855, after treatment with enteropeptidase, determined by SDS-PAGE and Western blot analysis); 30000 Da (catalytic domain, Asp603 - Val855, before treatment with enteropeptidase, determined by SDS-PAGE and Western blot analysis); 35000 Da (catalytic domain, Asp603 - Val855, before treatment with enteropeptidase, determined by SDS-PAGE and Western blot analysis); 40000 Da (catalytic domain, Asp603 - Val855, before treatment with enteropeptidase, determined by SDS-PAGE and Western blot analysis); 95000 Da (extracellular domains, Tyr81 - Val855, before treatment with enteropeptidase, determined by SDS-PAGE and Western blot analysis)
pH optimum: 7.5 (activity assay)
Temperature optimum: 37 °C (activity assay)
Cloning: two soluble variants, containing the entire extracellular domains, Tyr81 - Val855, and the catalytic domain, Asp603 - Val855, are produced, the vectors pT7blue2 and pSec-ek-MT-SP1 are used
Names used: matriptase; membrane-type serine protease 1; MT-SP1; type II transmembrane serine protease

Folgueras, A.R.; de Lara, F.M.; Pendas, A.M.; Garabaya, C.; Rodriguez, F.; Astudillo, A.; Bernal, T.; Cabanillas, R.; Lopez-Otin, C.; Velasco, G. Membrane-bound serine protease matriptase-2 (Tmprss6) is an essential regulator of iron homeostasis (2008), Blood, 112, 2539-2545.
Organisms: Mus musculus
Localisation: membrane
Source tissue: kidney; liver; nasal cavity; uterus
Application: medicine (matriptase-2 plays a putative role as a tumor suppressor enzyme in human breast cancer)
Names used: matriptase-2; MT-SP1; serine protease matriptase-2; TMPRSS6

Silvestri, L.; Pagani, A.; Nai, A.; De Domenico, I.; Kaplan, J.; Camaschella, C. The serine protease matriptase-2 (TMPRSS6) inhibits hepcidin activation by cleaving membrane hemojuvelin (2008), Cell Metab., 8, 502-511.
Organisms: Homo sapiens, Mus musculus
Protein: anemic Mask mouse [Mus musculus]
Natural substrates and products: hemojuvelin + H2O -> ? [Homo sapiens]
Localisation: membrane [Mus musculus, Homo sapiens]
Source tissue: HeLa cell [Homo sapiens]; HEP-3B cell [Homo sapiens]; liver [Mus musculus, Homo sapiens]
Variants: MT2MASK (matriptase-2 mutant lacking the serine protease domain) [Mus musculus]; R774C (inactive mutant) [Homo sapiens]
Molecular weight: 30000 Da (serine protease domain, determined by SDS-PAGE and Western blot analysis) [Homo sapiens]; 60000 Da (serine protease domain, dimer, determined by SDS-PAGE and Western blot analysis) [Homo sapiens]
Cloning: into the vector pcDNA3.1 [Homo sapiens]
Names used: serine protease matriptase-2 [Mus musculus, Homo sapiens]; TMPRSS6 [Mus musculus, Homo sapiens]

Beliveau, F.; Desilets, A.; Leduc, R. Probing the substrate specificities of matriptase, matriptase-2, hepsin and DESC1 with internally quenched fluorescent peptides (2009), FEBS J., 276, 2213-2226.
Organisms: Homo sapiens
Substrates and products: alphaEbeta7 integrin + H2O -> ?; filaggrin + H2O -> ?; matriptase + H2O -> ?; protease-activated receptor-2 + H2O -> ?; RAARVVGG + H2O -> RAAR + VVGG; RLARVVGG + H2O -> RLAR + VVGG; RQARAVGG + H2O -> RQAR + AVGG; RQARQVGG + H2O -> RQAR + QVGG; RQARVVGG + H2O -> RQAR + VVGG; RQARYVGG + H2O -> RQAR + YVGG; RQLRVVGG + H2O -> RQLR + VVGG; RQRRVVGG + H2O -> RQRR + VVGG; RQYRVVGG + H2O -> RQYR + VVGG; RRARVVGG + H2O -> RRAR + VVGG; RYARVVGG + H2O -> RYAR + VVGG; trask + H2O -> ?
Inhibitors (-): 4-(2-aminoethyl)-benzenesulfonylfluoride hydrochloride (AEBSF); alpha2-antiplasmin; antithrombin III; Aprotinin; leupeptin; plasminogen activator inhibitor I
KM: 0.0033 mM for RRARVVGG; 0.012 mM for RRARVVGG; 0.018 mM for RQARAVGG; 0.03 mM for filaggrin; 0.046 mM for filaggrin; 0.05 mM for RQRRVVGG; 0.05 mM for RQYRVVGG; 0.052 mM for trask; 0.065 mM for RQARQVGG; 0.07 mM for trask; 0.088 mM for RLARVVGG; 0.1 mM for alphaEbeta7 integrin; 0.104 mM for matriptase; 0.104 mM for RQARVVGG; 0.111 mM for alphaEbeta7 integrin; 0.124 mM for RQLRVVGG; 0.126 mM for matriptase; 0.126 mM for RQARVVGG; 0.128 mM for RQARAVGG; 0.137 mM for RYARVVGG; 0.142 mM for protease-activated receptor-2; 0.159 mM for RAARVVGG; 0.197 mM for protease-activated receptor-2; 0.869 mM for RQARYVGG
kcat: 0.3 s-1 for RRARVVGG; 0.3 s-1 for RQARAVGG; 0.3 s-1 for RAARVVGG; 0.3 s-1 for RLARVVGG; 0.5 s-1 for RQLRVVGG; 0.6 s-1 for RYARVVGG; 0.7 s-1 for RQYRVVGG; 0.8 s-1 for RQARQVGG; 0.9 s-1 for RRARVVGG; 1 s-1 for matriptase; 1 s-1 for RQARVVGG; 1.5 s-1 for matriptase; 1.5 s-1 for RQARVVGG; 2 s-1 for RQARYVGG; 2.2 s-1 for protease-activated receptor-2; 5.5 s-1 for RQARAVGG; 6.8 s-1 for filaggrin; 7.2 s-1 for trask; 7.2 s-1 for alphaEbeta7 integrin; 26 s-1 for RQRRVVGG; 32 s-1 for filaggrin; 45 s-1 for alphaEbeta7 integrin; 46 s-1 for trask; 61 s-1 for protease-activated receptor-2
Molecular weight: 29000 Da (amino acids 596-855, theoretical molecular mass); 84000 Da (calculated molecular mass)
pH optimum: 7.5; 8.5 (activity assay); 8.5 (acivity assay)
Cloning: amino acids 596-855 are expressed in Escherichia coli cells; for expression in Drosophila S2 cells
Purification: by immobilized metal-chelate affinity chromatography
Names used: matriptase; matriptase-2; type II transmembrane serine protease

List, K. Matriptase: a culprit in cancer? (2009), Future Oncol., 5, 97-104.
Organisms: Homo sapiens, Mus musculus
Natural substrates and products: CDCP1 + H2O -> ? [Mus musculus, Homo sapiens]; G-protein-coupled protease-activated receptor-2 + H2O -> ? [Mus musculus, Homo sapiens]; growth factor macrophage-stimulating protein 1 + H2O -> ? [Mus musculus, Homo sapiens]; insulin-like growth factor binding-related protein-1 + H2O -> ? [Mus musculus, Homo sapiens]; pro-hepatocyte growth factor + H2O -> ? [Mus musculus, Homo sapiens]; pro-urokinase-type plasminogen activator + H2O -> ? [Mus musculus, Homo sapiens]; prostatin + H2O -> ? [Mus musculus, Homo sapiens]; SIMA135 + H2O -> ? [Mus musculus, Homo sapiens]; trask + H2O -> ? [Mus musculus, Homo sapiens]; VEGFR-2 + H2O -> ? [Mus musculus, Homo sapiens]
Activators (+): autoactivation [Mus musculus, Homo sapiens]
Inhibitors (-): alpha-1-antitrypsin [Homo sapiens, Mus musculus]; alpha-2-Antiplasmin [Homo sapiens, Mus musculus]; antithrombin III [Homo sapiens, Mus musculus]; hepatocyte growth factor activator inhibitor-1 (HAI-1) [Homo sapiens, Mus musculus]; hepatocyte growth factor activator inhibitor-2 (HAI-2) [Homo sapiens, Mus musculus]
Localisation: membrane [Mus musculus, Homo sapiens]
Source tissue: epithelial cell [Mus musculus, Homo sapiens]; macrophage [Mus musculus, Homo sapiens]; mast cell [Mus musculus, Homo sapiens]; monocyte [Mus musculus, Homo sapiens]
Application: medicine (matriptase is identified as a cancer-associated protease) [Mus musculus, Homo sapiens]
Names used: epithin [Mus musculus, Homo sapiens]; matriptase [Mus musculus, Homo sapiens]; MT-SP1 [Mus musculus, Homo sapiens]; ST14 [Mus musculus, Homo sapiens]; TADG-15 [Mus musculus, Homo sapiens]; type II transmembrane serine protease [Mus musculus, Homo sapiens]

Kojima, K.; Tsuzuki, S.; Fushiki, T.; Inouye, K. Role of the stem domain of matriptase in the interaction with its physiological inhibitor, hepatocyte growth factor activator inhibitor type I (2009), J. Biochem., 145, 783-790.
Organisms: Rattus norvegicus
Natural substrates and products: pro-hepatocyte growth factor + H2O -> ?; pro-urokinase-type plasminogen activator + H2O -> ?; prostatin + H2O -> ?
Substrates and products: acetyl-L-lysyl-L-threonyl-L-lysyl-L-glutaminyl-L-leucyl-L-arginine-4-methylcoumaryl-7-amide + H2O -> ?; acetyl-Lys-Thr-Lys-Gln-Leu-Arg-4-methyl-coumaryl-7-amide + H2O -> acetyl-Lys-Thr-Lys-Gln-Leu-Arg + 7-amino-4-methylcoumarin; t-butyloxycarbonyl-Gln-Ala-Arg-4-methyl-coumaryl-7-amide + H2O -> t-butyloxycarbonyl-Gln-Ala-Arg + 7-amino-4-methylcoumarin; t-butyloxycarbonyl-L-glutamyl-L-alanyl-L-arginine-4-methylcoumaryl-7-amide + H2O -> ?; t-butyloxycarbonyl-[(2S)-2-amino-3-(benzyloxycarbonyl)propionyl]-L-prolyl-L-arginine-4-methylcoumaryl-7-amide + H2O -> ?; t-butyloxycarbonyl-[(2S)-2-amino-3-(benzyloxycarbonyl)propionyl]-Pro-Arg-4-methyl-coumaryl-7-amide + H2O -> t-butyloxycarbonyl-[(2S)-2-amino-3-(benzyloxycarbonyl)propionyl]-Pro-Arg + 7-amino-4-methylcoumarin
Activators (+): enterokinase; transactivation
Inhibitors (-): hepatocyte growth factor activator inhibitor type I (inhibition activities of a cell membrane-anchored form of recombinant HAI-1 (maHAI-1) against different matriptase variants in the hydrolysis of peptidyl-4-methyl-coumaryl-7-amide (MCA) substrates are compared: stem domain of matriptase affects the interaction between this protease and HAI-1)
Localisation: membrane
Source tissue: enterocyte; epithelial cell
Variants: D603-V855 (using CHO-K1 cells, a secreted variant of rat r-matriptase consisting of the of the catalytic domain (and its N-terminal spacer region) (Asp603Val855) L-matriptase is produced. HL-matriptase and L-matriptase are inhibited by purified maHAI-1 with a similar extent when t-butyloxycarbonyl-Gln-Ala-Arg-MCA and acetyl-Lys-Thr-Lys-Gln-Leu-Arg-MCA are were used as substrates); Y81-V855 (using CHO-K1 cells, a secreted variant of rat r-matriptase consisting of the entire extracellular domains (Tyr81-Val855) HL-matriptase is produced (variant contains the stem domain). HL-matriptase and L-matriptase are inhibited by purified maHAI-1 with a similar extent when t-butyloxycarbonyl-Gln-Ala-Arg-MCA and acetyl-Lys-Thr-Lys-Gln-Leu-Arg-MCA are were used as substrates. HL-matriptase is inhibited more strongly than L-matriptase by maHAI-1 in the hydrolysis of t-butyloxycarbonyl-[(2S)-2-amino-3-(benzyloxycarbonyl)propionyl]-Pro-Arg-MCA. The stem domain of matriptase facilitates the inhibitory interaction of this protease with maHAI-1 in the hydrolysis of t-butyloxycarbonyl-[(2S)-2-amino-3-(benzyloxycarbonyl)propionyl]-Pro-Arg-MCA)
pH optimum: 7.5 (assay at); 7.5 (activity assay)
Temperature optimum: 37 °C (assay at); 37 °C (activity assay)
Cloning: two soluble variants, containing the entire extracellular domains, Tyr81 - Val855, and the catalytic domain, Asp603 - Val855, are produced, the vectors pT7blue2 and pSec-ek-MT-SP1 are used; using CHO-K1 cells, secreted variants of rat r-matriptase consisting of the entire extracellular domains (Tyr81-Val855) (HL-matriptase) and of the catalytic domain (and its N-terminal spacer region) (Asp603-Val855) (L-matriptase) are produced. They are activated in vitro by r-enteropeptidase
Names used: epithin; matriptase; membrane-type serine protease 1; r-matripase; suppression of tumorigenecity 14; type II transmembrane serine protease

Szabo, R.; Hobson, J.P.; List, K.; Molinolo, A.; Lin, C.Y.; Bugge, T.H. Potent inhibition and global co-localization implicate the transmembrane Kunitz-type serine protease inhibitor hepatocyte growth factor activator inhibitor-2 in the regulation of epithelial matriptase activity (2008), J. Biol. Chem., 283, 29495-29504.
Organisms: Homo sapiens, Mus musculus
Natural substrates and products: pro-urokinase-type plasminogen activator + H2O -> ? [Mus musculus, Homo sapiens]; prostatin + H2O -> ? [Mus musculus, Homo sapiens]
Substrates and products: Glu-Gly-Arg-p-nitroanilide + H2O -> ? (substrate activity assay) [Homo sapiens]
Inhibitors (-): hepatocyte growth factor activator inhibitor-1 (HAI-1) [Homo sapiens, Mus musculus]; hepatocyte growth factor activator inhibitor-2 (HAI-2) [Homo sapiens, Mus musculus]
Localisation: membrane [Mus musculus, Homo sapiens]
Source tissue: antral follicle (ovary) [Mus musculus]; bile duct epithelium (liver) [Mus musculus]; cerebral cortex (skin) [Mus musculus]; collecting duct (kidney) [Mus musculus]; crypt (jejunum, ileum, colon) [Mus musculus]; epithelial cell [Homo sapiens]; epithelium (esophagus and forestomach, suprabasal layer, trachea, bronchi, bronchioles, bladder) [Mus musculus]; goblet cell (colon) [Mus musculus]; granulosa cell (ovary) [Mus musculus]; hair follicle inner root sheath (skin) [Mus musculus]; lip epithelium (oral cavity) [Mus musculus]; medulla oblongata (skin) [Mus musculus]; oral mucosa (oral cavity) [Mus musculus]; oxyntic cell (glandular stomach) [Mus musculus]; pancreatic islet (pancreas) [Mus musculus]; parotid gland duct epithelium [Mus musculus]; renal distal tubule (kidney) [Mus musculus]; renal proximal tubule (kidney) [Mus musculus]; sebaceous gland (skin) [Mus musculus]; stratum granulosum cerebelli (skin) [Mus musculus]; sublingual gland duct epithelium [Mus musculus]; submandibular gland duct epithelium [Mus musculus]; surface epithelium (colon, uterus) [Mus musculus]; THP-1 cell [Homo sapiens]; thymic medullary epithelium [Mus musculus]; tongue epithelium (oral cavity) [Mus musculus]; uterine gland (uterus) [Mus musculus]
pH optimum: 8 (activity, inhibition assay) [Homo sapiens]
Temperature optimum: 37 °C (activity, inhibition assay) [Homo sapiens]
Names used: matriptase [Mus musculus, Homo sapiens]

Sanders, A.J.; Parr, C.; Martin, T.A.; Lane, J.; Mason, M.D.; Jiang, W.G. Genetic upregulation of matriptase-2 reduces the aggressiveness of prostate cancer cells in vitro and in vivo and affects FAK and paxillin localisation (2008), J. Cell. Physiol., 216, 780-789.
Organisms: Homo sapiens
Localisation: membrane
Source tissue: DU-145 cell; PC-3 cell
Molecular weight: 88900 Da
Cloning: into a pEF6-V5-His-TOPO plasmid vector for transfection of human PC-3 and DU-145 cells
Application: medicine (upregulation of matriptase-2 reduces the aggressiveness of prostate cancer cells in vitro and in vivo)
Names used: matriptase-2; type II transmembrane serine protease

Lee, P. Role of matriptase-2 (TMPRSS6) in iron metabolism (2009), Acta Haematol., 122, 87-96.
Organisms: Homo sapiens, Mus musculus
Protein: TMPRSS6 (Q8IU80) [Homo sapiens]
Substrates and products: alphaEbeta7integrin + H2O -> ? [Homo sapiens]; Boc-QAR-Amc + H2O -> ? (matriptase-2 mediates efficient cleavage of artificial peptides corresponding to cleavage sites located in the proteins filaggrin, CUB-domain-containing protein 1 (CDCP1), and alphaE beta7 integrin) [Homo sapiens]; CUB-domain-containing protein 1 + H2O -> ? [Homo sapiens]; Fibrinogen + H2O -> ? [Homo sapiens]; Fibronectin + H2O -> ? [Homo sapiens]; filaggrin + H2O -> ? [Homo sapiens]; hemojuvelin (furin site) + H2O -> ? [Homo sapiens]; N2-t-butyloxycarbonyl-QNR-7-amido-4-methylcoumarin + H2O -> ? (matriptase-2 mediates efficient cleavage of artificial peptides corresponding to cleavage sites located in the proteins filaggrin, CUB-domain-containing protein 1 (CDCP1), and alphaE beta7 integrin) [Homo sapiens]; TMPRSS6 + H2O -> ? (autocleavage site: PSSR/IVGG) [Homo sapiens]; Type I collagen + H2O -> ? [Homo sapiens]
Function: malfunction (matriptase-2 is important for iron homeostasis. Human patients with iron-refractory iron deficiency anemia show mutation in the TMPRSS6 gene) [Homo sapiens]; malfunction (Tmprss6-/- mice knockout mice exhibit an iron deficiency phenotype. Tmprss6 -/- mice exhibit reduced ferroportin immunostaining and iron accumulation in intestinal enterocytes) [Mus musculus]; physiological function (matriptase-2 regulates iron metabolism through proteolytic cleavage of hemojuvelin, a cell surface protein that regulates hepcidin expression through a bone morphogeneic protein/SMAD pathway) [Mus musculus, Homo sapiens]
Localisation: plasma membrane [Mus musculus, Homo sapiens]
Source tissue: liver (matriptase is almost exclusively expressed in liver) [Homo sapiens]
Post-translational modification: glycoprotein (sea urchin sperm protein, enteropeptidase, and agrin (SEA) domain is O-glycosylated) [Mus musculus, Homo sapiens]; proteolytic modification (the 811-amino-acid human protein is synthesized as an inactive zymogen and autoactivated by proteolytic cleavage) [Mus musculus, Homo sapiens]
Variants: D521N (point mutations D521N and E522K located in the conserved D/NXSDE motif in the LDLa2 domain of matriptase-2 are associated with iron-refractory iron deficiency anemia in patients and affect residues predicted to bind Ca2+. In vitro, the D521N and E522K mutants show reduced cell surface localization, increased Golgi retention, impaired autoactivation of matriptase-2, impaired cleavage of hemojuvelin, and impaired ability to repress Hamp1 reporter expression but are able to bind hemojuvelin) [Homo sapiens]; E522K (point mutations D521N and E522K located in the conserved D/NXSDE motif in the LDLa2 domain of matriptase-2 are associated with iron-refractory iron deficiency anemia in patients and affect residues predicted to bind Ca2+. In vitro, the D521N and E522K mutants show reduced cell surface localization, increased Golgi retention, impaired autoactivation of matriptase-2, impaired cleavage of hemojuvelin, and impaired ability to repress Hamp1 reporter expression but are able to bind hemojuvelin) [Homo sapiens]; G442R (matriptase-2 containing the point mutation G442R located in the second CUB domain demonstrate impaired autoactivation, are still able to bind but demonstrate reduced cleavage of coexpressed hemojuvelin, and exhibit reduced ability to repress HAMP reporter expression) [Homo sapiens]; R599X (point mutation identified in zorro mice causing premature termination of matriptase-2 and an iron deficiency phenotype) [Mus musculus]; R774C (point mutation identified in an iron-refractory iron deficiency anemia patient is located in the protease domain and disrupts accurate C32/C36 or C35/C37 disulfide bonding within the protease domain) [Homo sapiens]; S762A (protease dead mutation is shown in vitro to be ineffective in repressing Hamp1 reporter expression) [Homo sapiens]; W783X (point mutation identified in masquerade mice causing premature termination of matriptase-2 and an iron deficiency phenotype) [Mus musculus]
Names used: matriptase-2 [Mus musculus, Homo sapiens]; TMPRSS6 [Mus musculus, Homo sapiens]

Szabo, R.; Kosa, P.; List, K.; Bugge, T.H. Loss of matriptase suppression underlies spint1 mutation-associated ichthyosis and postnatal lethality (2009), Am. J. Pathol., 174, 2015-2022.
Organisms: Mus musculus
Function: malfunction (hepatocyte growth factor activator inhibitor-1 knockout mice with one or two wild-type matriptase alleles die in utero. Knockout mice on the matriptase hypomorphic mouse background complete embryonic development, are viable, healthy, and display normal long-term survival. Matriptase is identified as a critical inhibitory target for hepatocyte growth factor activator inhibitor-1 in keratinized squamous epithelium and a delicate balance between matriptase and hepatocyte growth factor activator inhibitor-1 maintains homeostasis of adult mammalian tissues)
Source tissue: skin (matriptase co-localizes with hepatocyte growth factor activator inhibitor-1 (HAI-1) in the epidermis)
Names used: matriptase

Wang, J.; Lee, M.; Tseng, I.; Chou, F.; Chen, Y.; Fulton, A.; Lee, H.; Chen, G.; Johnson, M.; Lin, C. Polarized epithelial cells secrete matriptase as a consequence of zymogen activation and HAI-1-mediated inhibition (2009), Am. J. Physiol. Cell Physiol., 297, 459-470.
Organisms: Homo sapiens
Inhibitors (-): hepatocyte growth factor activator inhibitor (active protease is inhibited by, and forms complexes with, hepatocyte growth factor activator inhibitor (HAI-1)); hepatocyte growth factor activator inhibitor-1 (activated matriptase is immediately inhibited by and forms complex with hepatocyte growth factor activator inhibitor-1)
Localisation: apical plasma membrane (a proportion of matriptase-hepatocyte growth factor activator inhibitor-1 complexes, but not the latent matriptase, undergo transcytosis to the apical plasma membrane for secretion); basolateral plasma membrane (latent matriptase is localized at the basolateral surface of the ductal epithelial cells of prostate and kidney and in Caco-2 cells. The cells target latent matriptase to the basolateral plasma membrane where activation, inhibition, and secretion of matriptase take place)
Source tissue: Caco-2 cell (cells target latent matriptase to the basolateral plasma membrane where activation, inhibition, and secretion of matriptase take place. A proportion of matriptase-HAI-1 complexes, but not the latent matriptase, undergoes transcytosis to the apical plasma membrane for secretion); Caco-2 cell (latent matriptase is localized at the basolateral surface of the ductal epithelial cells of prostate and kidney); kidney (latent matriptase is localized at the basolateral plasma membrane of the ductal epithelial cells of the prostate and kidney); kidney (latent matriptase is localized at the basolateral surface of the ductal epithelial cells of prostate and kidney); milk (contains only activated matriptase); prostate (latent matriptase is localized at the basolateral plasma membrane of the ductal epithelial cells of the prostate and kidney); prostate (latent matriptase is localized at the basolateral surface of the ductal epithelial cells of prostate and kidney); semen (only matriptase-HAI-1 complexes and not latent matriptase are detected in urine and seminal fluid); seminal fluid (contains only activated matriptase in complex with hepatocyte growth factor activator inhibitor-1 or antithrombin III but no latent matriptase); urine (contains only activated matriptase in complex with hepatocyte growth factor activator inhibitor-1 but no latent matriptase); urine (only matriptase-HAI-1 complexes and not latent matriptase are detected in urine and seminal fluid)
Post-translational modification: proteolytic modification (matriptase is synthesized as a zymogen and undergoes autoactivation to become an active protease); proteolytic modification (matriptase is synthesized as a zymogen and undergoes autoactivation to become an active protease that is immediately inhibited by, and forms complexes with, hepatocyte growth factor activator inhibitor (HAI-1))
Molecular weight: 110 Da (Western blot analysis using seminal fluid, seminal fluid contains only activated matriptase in complex with antithrombin III, supposed 70 kDa active matriptase and a 40 kDa antithrombin III-fragment); 85000 Da (Western blot analysis using seminal fluid, seminal fluid contains only activated matriptase in complex with hepatocyte growth factor activator inhibitor-1 (HAI-1), supposed 70 kDa active matriptase and a 15 kDa HAI-fragment); 95000 Da (Western blot analysis using seminal fluid or urine, seminal fluid or urine contain only activated matriptase in complex with hepatocyte growth factor activator inhibitor-1 (HAI-1), supposed 70 kDa active matriptase and a 25 kDa HAI-fragment)
Names used: matriptase